Caption: DHA metabolic signal pathway related to Paeoniflorin and Danggui Shaoyao San. The solid line represents promotion and the dashed line represents inhibition.
Paper: Multiple Roles of Paeoniflorin in Alzheimer's Disease. Zeyu Meng, et al. Evid Based Complement Alternat Med. 2022;2022:2464163. PMC9017479, F3
Pathway figure: Multiple Roles of Paeoniflorin in Alzheimer's Disease
